Pyruvate metabolism in an organism that the file does not name
Subsystem of OptFlux repository model iCyp752, a genome-scale metabolic model of an organism that the file does not name. It holds 9 reactions and 11 genes.
The model file names no subsystems; reactions are grouped by the subsystem or pathway that their identifiers have in BiGG, VMH, KEGG or MetaCyc, so a group may be only a fragment of its pathway.

1. (R)-2-Ethylmalate 2-oxobutanoyl-lyase (CoA-acylating) (rxn00739), EC 2.3.3.6
   H2O + Acetyl-CoA + 2-Oxobutyrate => H+ + CoA + (R)-2-Ethylmalate  (cytosol)
   Genes: PCC8801_0832

2. (S)-Malate:NAD+ oxidoreductase(oxaloacetate-decarboxylating) (rxn00159), EC 1.1.1.38
   NAD + L-Malate => NADH + Pyruvate + CO2  (cytosol)
   Genes: PCC8801_2893

3. ATP:pyruvate,water phosphotransferase (rxn00147), EC 2.7.9.2
   H2O + Pyruvate + ATP => H+ + Phosphate + AMP + Phosphoenolpyruvate  (cytosol)
   Genes: PCC8801_3257 or PCC8801_3944 or PCC8801_0607

4. Orthophosphate:oxaloacetate carboxyl-lyase (phosphorylating) (rxn00251), EC 4.1.1.31
   H2O + CO2 + Phosphoenolpyruvate => Oxaloacetate + 2 H+ + Phosphate  (cytosol)
   Genes: PCC8801_3469

5. (R)-Lactate:NAD+ oxidoreductase (rxn00500), EC 1.1.1.28
   NAD + D-Lactate <=> NADH + Pyruvate + H+  (cytosol)
   Genes: PCC8801_2255

6. (S)-Malate:NADP+ oxidoreductase(oxaloacetate-decarboxylating) (rxn00161), EC 1.1.1.40
   NADP + L-Malate => Pyruvate + CO2 + NADPH  (cytosol)
   Genes: PCC8801_0448

7. Acetyl phosphate phosphohydrolase (rxn00227), EC 3.6.1.7
   H2O + Acetylphosphate => 2 H+ + Phosphate + Acetate  (cytosol)
   Genes: PCC8801_2947

8. S-(2-Hydroxyacyl)glutathione hydrolase (rxn01274), EC 3.1.2.6
   H2O + (R)-S-Lactoylglutathione => H+ + GSH + D-Lactate  (cytosol)
   Genes: PCC8801_2445

9. (R)-S-Lactoylglutathione methylglyoxal-lyase (isomerizing) (rxn01834), EC 4.4.1.5
   GSH + 2-Oxopropanal => (R)-S-Lactoylglutathione  (cytosol)
   Genes: PCC8801_3847